Ligand: CRISP3
Organism: Homo sapiens
Protein name: Cysteine-rich secretory protein 3

Receptors in cell-cell communication lists:
- A1BG (Alpha-1B-glycoprotein): listed by CellTalkDB, LIANA consensus, NicheNet v2; PMID 15461460